Complex: BRAFT complex
Species: Homo sapiens
Database: CORUM
Description: FANCL/PHF9 (formerly called FAAP 43) is a newly identified component of the BRAFT complex.
Functions: nucleus; DNA repair; DNA damage response; protein ubiquitination; chromosome organization
Cell line: HeLa cells
Purification: anti bait coimmunoprecipitation
Reference: PMID 12973351

Subunits (11):
- BLM (BLM RecQ like helicase): RecQ-like DNA helicase BLM
- FANCA (FA complementation group A): Fanconi anemia group A protein
- FANCC (FA complementation group C): Fanconi anemia group C protein
- FANCE (FA complementation group E): Fanconi anemia group E protein
- FANCF (FA complementation group F): Fanconi anemia group F protein
- FANCG (FA complementation group G): Fanconi anemia group G protein
- FANCL (FA complementation group L): E3 ubiquitin-protein ligase FANCL
- RPA1 (replication protein A1): Replication protein A 70 kDa DNA-binding subunit
- RPA2 (replication protein A2): Replication protein A 32 kDa subunit
- RPA3 (replication protein A3): Replication protein A 14 kDa subunit
- TOP3A (DNA topoisomerase III alpha): DNA topoisomerase 3-alpha
